Secondary metabolite biosynthesis in Penicillium brevicompactum

Class: Secondary metabolite biosynthesis

Member: N-benzoylphenylalaninol synthetase apmA, gene apmA, UniProt A0A1W6BT53, EC 1.-.-.-, 6.3.2.-
  benzoate + L-phenylalanine + 2 AH2 + 2 ATP => N-benzoyl-L-phenylalaninol + 2 A + 2 AMP + 2 diphosphate + H(+) [RHEA:59476] PMID:29719714
  Evidence for the pathway: experimental (PMID:29719714)
Member: Nonribosomal peptide synthetase apmB, gene apmB, UniProt A0A1W6BT46, EC 6.3.2.-
  N-benzoyl-L-phenylalaninol + benzoate + L-phenylalanine + 2 ATP => asperphenamate + 2 AMP + 2 diphosphate + H(+) [RHEA:61908] PMID:29719714
  Function: Nonribosomal peptide synthetase; part of the gene cluster that mediates the biosynthesis of asperphenamate, a rare linear amino acid ester that exhibits antitumor activity towards a number of cell lines (PubMed:29719714). The structure of asperphenamate contains two subunits, N-benzoylphenylalanine and N-benzoylphenylalaninol, which are connected by an inter-molecular ester bond (PubMed:29719714). The first step of asperphenamate biosynthesis is the generation of N-benzoylphenylalaninol by the nonribosomal peptide synthase apmA (PubMed:29719714). Using phenylalanine and benzoic acid as substrates, apmA catalyzes amide bond formation and tethers the intermediate into the NRPS chain. Then, the terminal R domain of apmA catalyzes the reduction reaction to get the shunt product N-benzoylphenylalaninol (PubMed:29719714). Subsequently, the nonribosomal peptide synthase apmB activates the same substrates as does apmA (phenylalanine and benzoic acid) to produce N-benzoylphenylalanine before condensing N-benzoylphenylalanine and N-benzoylphenylalaninol to release asperphenamate (PubMed:29719714).
  Evidence for the pathway: experimental (PMID:29719714)
